Norfloxacin (cpd04088) in ModelSEED biochemistry

formula C16H18FN3O3, charge 0, mass 318.0; SMILES CCn1cc(C(=O)[O-])c(=O)c2cc(F)c(N3CC[NH2+]CC3)cc21; InChIKey OGJPXUAPXNRGGI-UHFFFAOYSA-N

KEGG C06687; MetaCyc CPD-21015

Formed in:
- Na+ [outside] + Norfloxacin [inside] <=> Na+ [inside] + Norfloxacin [outside] (rxn46506)
- H+ [outside] + Norfloxacin [inside] <=> H+ [inside] + Norfloxacin [outside] (rxn58549)